References for The Conotoxin T (Conotoxin T) Family (TC 8.B.4)

French, R.J. and H. Terlau. (2004). Sodium channel toxins–receptor targeting and therapeutic potential. Curr. Med. Chem. 11: 3053-3064.
Lovelace, E.S., C.J. Armishaw, M.L. Colgrave, M.E. Wahlstrom, P.F. Alewood, N.L. Daly, and D.J. Craik. (2006). Cyclic MrIA: a stable and potent cyclic conotoxin with a novel topological fold that targets the norepinephrine transporter. J. Med. Chem. 49:6561-6568.